CCDC93
Organism: Homo sapiens

Complexes listed under this subunit:
1. CCDC93-COMMD1-COMMD6 complex: CCDC93, COMMD6, COMMD1 [CORUM; PMID 25355947]
2. COMMD1-CCDC93-C16orf62 complex: CCDC93, VPS35L, COMMD1 [CORUM; PMID 5355947]